Estrogen signaling pathway with altered proteins in pterygium tear proteome in highlight
Tear proteomic profile in three distinct ocular surface diseases: keratoconus, pterygium, and dry eye related to graft-versus-host disease. Daniel de Almeida Borges, et al. Clin Proteomics. 2020;17:42. PMC7720622, F2

Estrogen signaling pathway with altered proteins in pterygium tear proteome in highlight. Red: increased quantification. Green: decreased quantification

Possible Homo sapiens genes, matched automatically to the figure's text: EBAG9, BCL2, KRT13, CTSD, TFF1, PGR, TGFA, HBEGF, TF, EGFR, GRB2
